notch
Organism: Homo sapiens
Source: Almen2009, functional category of intercellular communication
Parent category: receptor

Members (3):
- NOTCH2, NOTCH3, NOTCH4